# Mineral balance
Organism: Homo sapiens
Source: UniProt keyword, keyword

Members (4):
- AHSG, ECM1, IFITM5, PHOSPHO1